CMRF35-like molecule 9
KEGG ortholog K16663
Symbol: CD300LG, NEPMUCIN

[Functional classification]
* KEGG Orthology (KO) > Not Included in Pathway or Brite > Unclassified: signaling and cellular processes > Signaling proteins

[Genes in model organisms]
* Homo sapiens (human): CD300LG
* Mus musculus (house mouse): Cd300lg
* Rattus norvegicus (rat): Cd300lg

[References]
* Takatsu H et al. CD300 antigen like family member G: A novel Ig receptor like protein exclusively expressed on capillary endothelium. Biochem Biophys Res Commun 348:183-91 (2006) PMID:16876123
